RHEA:59520: butanoyl-CoA + hydrogencarbonate + ATP = (2S)-ethylmalonyl-CoA + ADP + phosphate + H(+)

Left side:
- butanoyl-CoA [butyryl-CoA(4−)]: CHEBI:57371; formula C25H38N7O17P3S, charge -4; SMILES CCCC(=O)SCCNC(=O)CCNC(=O)[C@H](O)C(C)(C)COP(=O)([O-])OP(=O)([O-])OC[C@H]1O[C@@H](n2cnc3c(N)ncnc32)[C@H](O)[C@@H]1OP(=O)([O-])[O-]
- hydrogencarbonate: CHEBI:17544; formula CHO3, charge -1; SMILES O=C([O-])O
- ATP [ATP(4−)]: CHEBI:30616; formula C10H12N5O13P3, charge -4; SMILES Nc1ncnc2c1ncn2[C@@H]1O[C@H](COP(=O)([O-])OP(=O)([O-])OP(=O)([O-])[O-])[C@@H](O)[C@H]1O
Right side:
- (2S)-ethylmalonyl-CoA [(S)-ethylmalonyl-CoA(5−)]: CHEBI:60909; formula C26H37N7O19P3S, charge -5; SMILES CC[C@@H](C(=O)[O-])C(=O)SCCNC(=O)CCNC(=O)[C@H](O)C(C)(C)COP(=O)([O-])OP(=O)([O-])OC[C@H]1O[C@@H](n2cnc3c(N)ncnc32)[C@H](O)[C@@H]1OP(=O)([O-])[O-]
- ADP [ADP(3−)]: CHEBI:456216; formula C10H12N5O10P2, charge -3; SMILES Nc1ncnc2c1ncn2[C@@H]1O[C@H](COP(=O)([O-])OP(=O)([O-])[O-])[C@@H](O)[C@H]1O
- phosphate [hydrogenphosphate]: CHEBI:43474; formula HO4P, charge -2; SMILES O=P([O-])([O-])O
- H(+) [hydron]: CHEBI:15378; formula H, charge 1; SMILES [H+]
Reaction SMILES (left to right): CCCC(=O)SCCNC(=O)CCNC(=O)[C@H](O)C(C)(C)COP(=O)([O-])OP(=O)([O-])OC[C@H]1O[C@@H](N2C=NC3=C2N=CN=C3N)[C@H](O)[C@@H]1OP(=O)([O-])[O-].O=C([O-])O.NC1=NC=NC2=C1N=CN2[C@@H]1O[C@H](COP(=O)([O-])OP(=O)([O-])OP(=O)([O-])[O-])[C@@H](O)[C@H]1O>>CC[C@@H](C(=O)[O-])C(=O)SCCNC(=O)CCNC(=O)[C@H](O)C(C)(C)COP(=O)([O-])OP(=O)([O-])OC[C@H]1O[C@@H](N2C=NC3=C2N=CN=C3N)[C@H](O)[C@@H]1OP(=O)([O-])[O-].NC1=NC=NC2=C1N=CN2[C@@H]1O[C@H](COP(=O)([O-])OP(=O)([O-])[O-])[C@@H](O)[C@H]1O.O=P([O-])([O-])O.[H+]
Status: approved, chemically balanced.
Comment: Side reaction of propionyl-CoA carboxylase and acetyl-CoA carboxylase.

Enzymes curated in Swiss-Prot (11 proteins, 7 organisms):
- Sus scrofa (Pig): PCCA, Propionyl-CoA carboxylase alpha chain, mitochondrial (P0DTA4; physiological direction left-to-right; experimental; PMID:13752080); PCCB, Propionyl-CoA carboxylase beta chain, mitochondrial (P79384; physiological direction left-to-right; curator inference; PMID:13752080)
- Bos taurus (Bovine): PCCB, Propionyl-CoA carboxylase beta chain, mitochondrial (Q2TBR0; physiological direction left-to-right; by similarity)
- Caenorhabditis briggsae: pcca-1, Propionyl-CoA carboxylase alpha chain, mitochondrial (Q612F5; physiological direction left-to-right; by similarity)
- Caenorhabditis elegans: pcca-1, Propionyl-CoA carboxylase alpha chain, mitochondrial (Q19842; physiological direction left-to-right; by similarity)
- Homo sapiens (Human): PCCA, Propionyl-CoA carboxylase alpha chain, mitochondrial (P05165; physiological direction left-to-right; by similarity); PCCB, Propionyl-CoA carboxylase beta chain, mitochondrial (P05166; physiological direction left-to-right; by similarity)
- Mus musculus (Mouse): Pcca, Propionyl-CoA carboxylase alpha chain, mitochondrial (Q91ZA3; physiological direction left-to-right; by similarity); Pccb, Propionyl-CoA carboxylase beta chain, mitochondrial (Q99MN9; physiological direction left-to-right; by similarity)
- Rattus norvegicus (Rat): Pccb, Propionyl-CoA carboxylase beta chain, mitochondrial (P07633; physiological direction left-to-right; by similarity); Pcca, Propionyl-CoA carboxylase alpha chain, mitochondrial (P14882; physiological direction left-to-right; by similarity)

Literature: PMID:14004432, PMID:13752080, PMID:23334546, PMID:22016388
